Organism: Homo sapiens
Source: CORUM
Cell line: HEK 293FT cells
Purification: anti tag coimmunoprecipitation; fluorescence correlation spectroscopy
Reference: PMID 28191891

Subunits (5):
- PCNA (proliferating cell nuclear antigen): Proliferating cell nuclear antigen
- TICRR (TOPBP1 interacting checkpoint and replication regulator): Treslin
- DONSON (DNA replication fork stabilization factor DONSON): Protein downstream neighbor of Son
- MCM7 (minichromosome maintenance complex component 7): DNA replication licensing factor MCM7
- MCM2 (minichromosome maintenance complex component 2): DNA replication licensing factor MCM2

Complex: DONSON-MCM2-MCM7-PCNA-TICRR complex
Functions: DNA replication
Disease: Mutations in DONSON were found in patients with microcephalic dwarfism.
